MNXR118018: (galactosaminyl)2-N,N'-diacetylbacillosaminyl-alpha1-diphospho-di-trans,octa-cis-undecaprenol synthase

Reaction: UDP (MNXM1102128) + H(+) (MNXM1) + beta-D-galactosyl-(1->4)-alpha-D-galactosyl-(1->3)-N,N'-diacetyl-alpha-D-bacillosaminyl-diphospho-di-trans,octa-cis-undecaprenol (MNXM97367) = UDP-alpha-D-galactose (MNXM1104754) + alpha-D-galactosyl-(1->3)-N,N'-diacetyl-alpha-D-bacillosaminyl-diphospho-di-trans,octa-cis-undecaprenol (MNXM97555)
Mass and charge balanced.
Compounds:
- UDP (MNXM1102128; chebi:58223), C9H11N2O12P2, charge -3, SMILES O=C1C=CN([C@@H]2O[C@H](COP(=O)([O-])OP(=O)([O-])[O-])[C@@H](O)[C@H]2O)C(=O)N1
- H(+) (MNXM1; mnx:PROTON), H, charge 1, SMILES [H+]
- beta-D-galactosyl-(1->4)-alpha-D-galactosyl-(1->3)-N,N'-diacetyl-alpha-D-bacillosaminyl-diphospho-di-trans,octa-cis-undecaprenol (MNXM97367; metacycM:CPD-14296), C77H126N2O21P2, charge -2, SMILES CC(=O)N[C@H]1[C@@H](OP(=O)([O-])OP(=O)([O-])OC/C=C(/C)CC/C=C(/C)CC/C=C(/C)CC/C=C(/C)CC/C=C(/C)CC/C=C(/C)CC/C=C(/C)CC/C=C(\C)CC/C=C(\C)CC/C=C(\C)CCC=C(C)C)O[C@H](C)[C@@H](NC(C)=O)[C@@H]1O[C@H]1O[C@H](CO)[C@H](O[C@H]2O[C@H](CO)[C@H](O)[C@H](O)[C@H]2O)[C@H](O)[C@H]1O
- UDP-alpha-D-galactose (MNXM1104754; chebi:66914), C15H22N2O17P2, charge -2, SMILES O=C1C=CN([C@@H]2O[C@H](COP(=O)([O-])OP(=O)([O-])O[C@H]3O[C@H](CO)[C@H](O)[C@H](O)[C@H]3O)[C@@H](O)[C@H]2O)C(=O)N1
- alpha-D-galactosyl-(1->3)-N,N'-diacetyl-alpha-D-bacillosaminyl-diphospho-di-trans,octa-cis-undecaprenol (MNXM97555; metacycM:CPD-14295), C71H116N2O16P2, charge -2, SMILES CC(=O)N[C@H]1[C@@H](OP(=O)([O-])OP(=O)([O-])OC/C=C(/C)CC/C=C(/C)CC/C=C(/C)CC/C=C(/C)CC/C=C(/C)CC/C=C(/C)CC/C=C(/C)CC/C=C(\C)CC/C=C(\C)CC/C=C(\C)CCC=C(C)C)O[C@H](C)[C@@H](NC(C)=O)[C@@H]1O[C@H]1O[C@H](CO)[C@H](O)[C@H](O)[C@H]1O
EC numbers: 2.4.1; 2.4.1.-

The same reaction in each source database:
- MetaCyc RXN-13315: UDP-alpha-D-galactose + alpha-D-galactosyl-(1->3)-N,N'-diacetyl-alpha-D-bacillosaminyl-diphospho-di-trans,octa-cis-undecaprenol => beta-D-galactosyl-(1->4)-alpha-D-galactosyl-(1->3)-N,N'-diacetyl-alpha-D-bacillosaminyl-diphospho-di-trans,octa-cis-undecaprenol + UDP + H+
- ModelSEED rxn23574 ((galactosaminyl)2-N,N'-diacetylbacillosaminyl-alpha1-diphospho-di-trans,octa-cis-undecaprenol synthase; RXN-13315.c): UDP-galactose + galactosaminyl-alpha1,3-N,N'-diacetylbacillosaminyl-alpha1-diphospho-di-trans,octa-cis-undecaprenol = UDP + (galactosaminyl)2-N,N'-diacetylbacillosaminyl-alpha1-diphospho-di-trans,octa-cis-undecaprenol
- ModelSEED rxn47632: galactosaminyl-alpha1,3-N,N'-diacetylbacillosaminyl-alpha1-diphospho-di-trans,octa-cis-undecaprenol + UDP-D-galactopyranose = UDP + (galactosaminyl)2-N,N'-diacetylbacillosaminyl-alpha1-diphospho-di-trans,octa-cis-undecaprenol
